Candidate Homo sapiens genes, from OCR of the figure and alias matching: GPAT3, DES, SMS, PC, PEMT, PSS, PGP

Caption: Schematic biosynthetic pathways for the major phospholipid (Kennedy Pathway) and sphingolipid classes biosynthesized in mammalian cells and observed in MALDI IMS of mammalian tissues. The lipids in the boxes are the major lipid species that generate either positive or negative ions. Each class is populated with individual molecular species. Abbreviations of lipid classes follow the Lipid Maps suggested abbreviations. Abbreviations of enzymes indicated in the pathways are as follows: GPAT1/3 - glycerol-3-P acyl transferase; AGPAT - acylglycerol-3-P acyl transferase; CDS - CDP-DAG synthase; PAP - Phosphatidic acid phosphatase; CPT - CDP-choline:1,2-diacylglycerol cholinephosphotransferase; PIS - PI synthase; SAMs - S-adenosylmethionine; CPET- CDP-Etn:1,2-diacylglycerol ethanolaminephosphotransferase; PSD1/2 - phosphatidylserine decarboxylase isoforms; CLS - cardiolipin synthase; PGPS- PG-P synthase; PSS - Phosphatidylserine synthase isoforms; PEMT - Phosphatidylethanolamine N-methyltransferase; GCST - GalCer sulfotransferase; CGlcS - glucosyl ceramide synthase; FVT1 - 3-ketosphinganine reductase; DES - dihydroceramide desaturase; PAPS - phosphoadenosine phosphosulfate; CGalS - galactosyl ceramide synthase; SMS - sphingomylelin synthase; SMase – sphingomylenase; CerS - dihydroceramide synthase; and SPT - serine palmitoyl transferase
Paper: MALDI Imaging of Lipid Biochemistry in Tissues by Mass Spectrometry. Karin A. Zemski Berry, et al. Chem Rev. ;111(10):6491-6512. PMC3199966, F1
Pathway figure: Schematic biosynthetic pathways for the major phospholipid (Kennedy Pathway) and sphingolipid classes biosynthesized in mammalian cells and observed in MALDI IMS of mammalian tissues
